Anxa6 (MGI:MGI:88255)
Organism: Mus musculus
Type: Gene Ontology causal activity model

Annotated activities:
- Anxa6 acts causally upstream of or within regulation of muscle contraction [PMID 11919174]
- Anxa6 acts causally upstream of or within calcium ion transport [PMID 11919174]
Other statements:
- Anxa6 (located in membrane (part of ureteric bud)) [PMID 23525114]
- Anxa6 (located in perinuclear region of cytoplasm) [PMID 15078881]